Organism: Homo sapiens
Type: enzyme
EC: 2.7.1.149
Location: Cytoplasm; Membrane
General function: Involved in phosphatidylinositol phosphate kinase activity
Specific function: May play an important role in the production of Phosphatidylinositol bisphosphate (PIP2), in the endoplasmic reticulum
Domains: PIP5K (PF01504)

Associated metabolites
Adenosine triphosphate; ADP

Gene Ontology
Function: catalytic activity; lipid kinase activity; phosphatidylinositol phosphate kinase activity; transferase activity, transferring phosphorus-containing groups; transferase activity; kinase activity
Process: metabolic process; organophosphate metabolic process; phosphatidylinositol metabolic process; phosphoinositide metabolic process; glycerophospholipid metabolic process; phospholipid metabolic process

References
PMID 14702039, PMID 15489334, PMID 18691976, PMID 19413330

Protein: Phosphatidylinositol-5-phosphate 4-kinase type-2 gamma (gene PIP4K2C, UniProt Q8TBX8, HMDBP04079, locus 12q13.3); also called PI(5)P 4-kinase type II gamma, PIP4KII-gamma, Phosphatidylinositol-5-phosphate 4-kinase type II gamma